UMP kinase (Uridylate kinase, pyrH, UniProt P0A7E9)

Organism: Escherichia coli K-12
Cofactors: Guanosine triphosphate
EC: 2.7.4.22
Copies in the complex: 6

Reactions catalysed
Uridine 5'-monophosphate + Adenosine triphosphate => Adenosine diphosphate + Uridine 5'-diphosphate

Function
Involved in cellular amino acid biosynthetic process. Catalyzes the reversible phosphorylation of UMP to UDP, with ATP as the most efficient phosphate donor.